Organism: Idiomarina baltica OS145
Source: RegPrecise 3
Regulator type: Transcription factor
Regulation mode: repressor
Size: 3 genes in 1 operons
Method: comparative genomics reconstruction; positions are relative to the first gene's start codon

Regulated operons:
Operon nrdA-nrdB-yfaE
  Sites: CTACTAGATATTGTGT at -96 (score 5.2); ACACAATATCTTGTGG at -55 (score 5.7)
  nrdA (OS145_00325): Ribonucleotide reductase of class Ia (aerobic), alpha subunit (EC 1.17.4.1)
  nrdB (OS145_00330): Ribonucleotide reductase of class Ia (aerobic), beta subunit (EC 1.17.4.1)
  yfaE (OS145_00335): Ferredoxin

Regulon: NrdR regulon
Biological process: Deoxyribonucleotide biosynthesis
Effector: Deoxyribonucleotides
Regulator family: NrdR
Regulator locus tag: OS145_10075
Regulog: NrdR - Alteromonadales
